Pathway figure: Wnt signaling pathway
Paper: Antitumor Molecular Mechanism of Chlorogenic Acid on Inducting Genes GSK-3β and APC and Inhibiting Gene β-Catenin. Ruoshi Xu, et al. J Anal Methods Chem. 2013;2013:951319. PMC3697783, Figure 8
Possible Homo sapiens genes, matched automatically to the figure's text: NLK, PROC, CTNNB1, SMAD4, LRP6, LRP5, SKP1, CUL1, APC, RBX1
